MNXR102497: Peroxisomal lumped long chain fatty acid oxidation

Reaction: 3 NADH (MNXM10) + acetyl-CoA (MNXM1104266) + 4,8-dimethylnonanoyl-CoA (MNXM1104447) + 2 propanoyl-CoA (MNXM1364266) + 2 H2O2 (MNXM732620) = pristanoyl-CoA (MNXM1363884) + 3 CoA (MNXM727276) + 2 O2 (MNXM735438) + 3 NAD(+) (MNXM8) + 3 H2O (WATER)
Not balanced or not checked.
Compounds:
- NADH (MNXM10; chebi:57945), C21H27N7O14P2, charge -2, SMILES NC(=O)C1=CN([C@@H]2O[C@H](COP(=O)([O-])OP(=O)([O-])OC[C@H]3O[C@@H](N4C=NC5=C4N=CN=C5N)[C@H](O)[C@@H]3O)[C@@H](O)[C@H]2O)C=CC1
- acetyl-CoA (MNXM1104266; chebi:57288), C23H34N7O17P3S, charge -4, SMILES CC(=O)SCCNC(=O)CCNC(=O)[C@H](O)C(C)(C)COP(=O)([O-])OP(=O)([O-])OC[C@H]1O[C@@H](N2C=NC3=C2N=CN=C3N)[C@H](O)[C@@H]1OP(=O)([O-])[O-]
- 4,8-dimethylnonanoyl-CoA (MNXM1104447; chebi:77061), C32H52N7O17P3S, charge -4, SMILES CC(C)CCCC(C)CCC(=O)SCCNC(=O)CCNC(=O)[C@H](O)C(C)(C)COP(=O)([O-])OP(=O)([O-])OC[C@H]1O[C@@H](N2C=NC3=C2N=CN=C3N)[C@H](O)[C@@H]1OP(=O)([O-])[O-]
- propanoyl-CoA (MNXM1364266; chebi:57392), C24H36N7O17P3S, charge -4, SMILES CCC(=O)SCCNC(=O)CCNC(=O)[C@H](O)C(C)(C)COP(=O)([O-])OP(=O)([O-])OC[C@H]1O[C@@H](N2C=NC3=C2N=CN=C3N)[C@H](O)[C@@H]1OP(=O)([O-])[O-]
- H2O2 (MNXM732620; chebi:16240), H2O2, charge 0, SMILES [H]OO[H]
- pristanoyl-CoA (MNXM1363884; chebi:77250), C40H68N7O17P3S, charge -4, SMILES CC(C)CCCC(C)CCCC(C)CCCC(C)C(=O)SCCNC(=O)CCNC(=O)[C@H](O)C(C)(C)COP(=O)([O-])OP(=O)([O-])OC[C@H]1O[C@@H](N2C=NC3=C2N=CN=C3N)[C@H](O)[C@@H]1OP(=O)([O-])[O-]
- CoA (MNXM727276; chebi:57287), C21H32N7O16P3S, charge -4, SMILES CC(C)(COP(=O)([O-])OP(=O)([O-])OC[C@H]1O[C@@H](N2C=NC3=C2N=CN=C3N)[C@H](O)[C@@H]1OP(=O)([O-])[O-])[C@@H](O)C(=O)NCCC(=O)NCCS
- O2 (MNXM735438; chebi:15379), O2, charge 0, SMILES O=O
- NAD(+) (MNXM8; chebi:57540), C21H26N7O14P2, charge -1, SMILES NC(=O)C1=CC=C[N+]([C@@H]2O[C@H](COP(=O)([O-])OP(=O)([O-])OC[C@H]3O[C@@H](N4C=NC5=C4N=CN=C5N)[C@H](O)[C@@H]3O)[C@@H](O)[C@H]2O)=C1
- H2O (WATER; mnx:WATER), H2O, charge 0, SMILES [H]O[H]

The same reaction in each source database:
- BiGG PEROXx (Peroxisomal lumped long chain fatty acid oxidation): Acetyl-CoA + 2 Hydrogen peroxide + 3 H+ + 3 Nicotinamide adenine dinucleotide - reduced + 4,8 dimethylnonanoyl-CoA + 2 Propanoyl-CoA = 3 Coenzyme A + 3 H2O H2O + 3 Nicotinamide adenine dinucleotide + 2 O2 O2 + Pristanoyl-CoA; 2,6,10,14-tetramethylpentadecanoyl-CoA
- VMH PEROXx: 3 Nicotinamide adenine dinucleotide + 3 Coenzyme A + 2 O2 + 3 Water + pristanoyl coa => 3 h + 3 Nicotinamide adenine dinucleotide - reduced + Acetyl-CoA + 2 Hydrogen peroxide + 4,8 dimethylnonanoyl-CoA + 2 Propanoyl-CoA
